High-throughput cluster 294
Organism: Saccharomyces cerevisiae S288C
Source: YHTP2008, clusters from affinity purification and mass spectrometry

Subunits:
1. NMA1
2. NMA2